Pathway: pyridoxal 5'-phosphate salvage
Organism: Gloeothece citriformis (strain PCC 7424) (Cyanothece sp. (strain PCC 7424))

Class: Cofactor metabolism

Sub-pathway: pyridoxal 5'-phosphate from pyridoxamine 5'-phosphate
Step 1 of 1: Pyridoxine/pyridoxamine 5'-phosphate oxidase, gene pdxH (PCC7424_1509), UniProt B7K9I2, EC 1.4.3.5
  pyridoxamine 5'-phosphate + O2 + H2O = pyridoxal 5'-phosphate + H2O2 + NH4(+) [RHEA:15817]
  pyridoxine 5'-phosphate + O2 = pyridoxal 5'-phosphate + H2O2 [RHEA:15149]
  Cofactors: FMN
  Evidence for the pathway: by sequence model

Sub-pathway: pyridoxal 5'-phosphate from pyridoxine 5'-phosphate
Step 1 of 1: Pyridoxine/pyridoxamine 5'-phosphate oxidase, gene pdxH (PCC7424_1509), UniProt B7K9I2, EC 1.4.3.5
  pyridoxamine 5'-phosphate + O2 + H2O = pyridoxal 5'-phosphate + H2O2 + NH4(+) [RHEA:15817]
  pyridoxine 5'-phosphate + O2 = pyridoxal 5'-phosphate + H2O2 [RHEA:15149]
  Cofactors: FMN
  Evidence for the pathway: by sequence model
